Candidate Homo sapiens genes, from OCR of the figure and alias matching: OSCAR, TREM2, SYK, PLCG2, CA1

Caption: a ∣ The role of DAP12 and FcRγ in osteoclasts. In addition to a RANK–RANK ligand interaction, osteoblasts also express yet unidentified ligands that engage a putative FcR-associated receptor (most likely OSCAR or PIR-A) on the osteoclast surface. Osteoclasts also express putative DAP12-associated receptors (most likely TREM2) which bind to yet unidentified ligands that are not expressed by osteoblasts. Both FcRγ and DAP12 promote osteoclast development and function through ITAM-mediated SYK activation and the PLCγ2-Calcineurin-NFATc1 pathway. Inset: Mechanism of osteoclast development. Osteoclasts develop from myeloid progenitors re-programmed by osteoblast-derived RANK ligand, leading to biochemical differentiation. Pre-osteoclasts then fuse to generate mature multi-nucleated osteoclasts and resorb the bone surface. αVβ3 integrins are required for sealing the resorption area. b ∣ SYK-mediated signaling in platelets. Collagen activates the FcRγ-associated GpVI receptor on platelets and triggers Syk activation by an ITAM-mediated manner. The snake venom rhodocytin, the endogenous podoplanin and possible other platelet agonists activate the CLEC2 receptor which recruits SYK to phosphorylated tyrosine in the CLEC2 hemITAMs at a 2:1 stoichiometry. Fibrinogen engages the αIIbβ3 integrin which associates with the ITAM-containing FcγRIIA receptor. This complex likely activates SYK through both conventional ITAM-mediated SYK activation pathways and by binding of the integrin β-chain to the N-terminal SH2-domain of SYK in a phosphotyrosine-independent manner. All three cases of SYK activation lead to platelet activation through PLCγ2. c ∣ The role of SYK in separation of blood and lymphatic vessels. Lymphatic vessels express podoplanin which trigger platelet activation and aggregation. This and possible other mechanisms (“?”) lead to closing off any blood-lymphatic shunts. The mechanism of podoplanin-mediated platelet activation involves the CLEC2 receptor which activates SYK through hemITAM phosphorylation, as well as SLP76 and PLCγ2 acting downstream of SYK.
Paper: The SYK tyrosine kinase: a crucial player in diverse biological functions. Attila Mócsai, et al. Nat Rev Immunol. ;10(6):387-402. PMC4782221, F5
Pathway figure: SYK tyrosine kinase: a crucial player in diverse biological functions
